Rpl38: innate immunity interactions
Curated in InnateDB. Organism: Mus musculus.

- Eed interacts with Rpl38 (physical association). coimmunoprecipitation, stem cell, embryo, PMID 24457600; affinity chromatography technology, PMID 24457600